Participants:
- an N(4)-{beta-D-Gal-(1->4)-beta-D-GlcNAc-(1->2)-alpha-D-Man-(1->3)-[beta-D-GlcNAc-(1->2)-alpha-D-Man-(1->6)]-beta-D-Man-(1->4)-beta-D-GlcNAc-(1->4)-[alpha-L-Fuc-(1->6)]-beta-D-GlcNAc}-L-asparaginyl-[protein]: GENERIC:20253; reactive part an N(4)-{beta-D-Gal-(1->4)-beta-D-GlcNAc-(1->2)-alpha-D-Man-(1->3)-[beta-D-GlcNAc-(1->2)-alpha-D-Man-(1->6)]-beta-D-Man-(1->4)-beta-D-GlcNAc-(1->4)-[alpha-L-Fuc-(1->6)]-beta-D-GlcNAc}-L-Asn residue (CHEBI:233510)
- CMP-N-acetyl-beta-neuraminate [CMP-N-acetyl-β-neuraminate(2−)]: CHEBI:57812; formula C20H29N4O16P, charge -2; SMILES CC(=O)N[C@H]1[C@H]([C@H](O)[C@H](O)CO)O[C@](OP(=O)([O-])OC[C@H]2O[C@@H](n3ccc(N)nc3=O)[C@H](O)[C@@H]2O)(C(=O)[O-])C[C@@H]1O
- an N(4)-{alpha-Neu5Ac-(2->3)-beta-D-Gal-(1->4)-beta-D-GlcNAc-(1->2)-alpha-D-Man-(1->3)-[beta-D-GlcNAc-(1->2)-alpha-D-Man-(1->6)]-beta-D-Man-(1->4)-beta-D-GlcNAc-(1->4)-[alpha-L-Fuc-(1->6)]-beta-D-GlcNAc}-L-asparaginyl-[protein]: GENERIC:20553; reactive part an N(4)-{alpha-Neu5Ac-(2->3)-beta-D-Gal-(1->4)-beta-D-GlcNAc-(1->2)-alpha-D-Man-(1->3)-[beta-D-GlcNAc-(1->2)-alpha-D-Man-(1->6)]-beta-D-Man-(1->4)-beta-D-GlcNAc-(1->4)-[alpha-L-Fuc-(1->6)]-beta-D-GlcNAc}-L-Asn residue (CHEBI:234314)
- CMP [cytidine 5'-monophosphate(2−)]: CHEBI:60377; formula C9H12N3O8P, charge -2; SMILES Nc1ccn([C@@H]2O[C@H](COP(=O)([O-])[O-])[C@@H](O)[C@H]2O)c(=O)n1
- H(+) [hydron]: CHEBI:15378; formula H, charge 1; SMILES [H+]
Reaction SMILES (left to right): *N[C@@H](CC(=O)N[C@@H]1O[C@H](CO[C@]2([H])O[C@@H](C)[C@@H](O)[C@@H](O)[C@@H]2O)[C@@H](O[C@@H]2O[C@H](CO)[C@@H](O[C@@H]3O[C@H](CO[C@H]4O[C@H](CO)[C@@H](O)[C@H](O)[C@@H]4O[C@@H]4O[C@H](CO)[C@@H](O)[C@H](O)[C@H]4NC(C)=O)[C@@H](O)[C@H](O[C@H]4O[C@H](CO)[C@@H](O)[C@H](O)[C@@H]4O[C@@H]4O[C@H](CO)[C@@H](O[C@@H]5O[C@H](CO)[C@H](O)[C@H](O)[C@H]5O)[C@H](O)[C@H]4NC(C)=O)[C@@H]3O)[C@H](O)[C@H]2NC(C)=O)[C@H](O)[C@H]1NC(C)=O)C(*)=O.[H][C@@]1([C@H](O)[C@H](O)CO)O[C@](OP(=O)([O-])OC[C@H]2O[C@@H](N3C=CC(N)=NC3=O)[C@H](O)[C@@H]2O)(C(=O)[O-])C[C@H](O)[C@H]1NC(C)=O>>*N[C@@H](CC(=O)N[C@@H]1O[C@H](CO[C@]2([H])O[C@@H](C)[C@@H](O)[C@@H](O)[C@@H]2O)[C@@H](O[C@@H]2O[C@H](CO)[C@@H](O[C@@H]3O[C@H](CO[C@H]4O[C@H](CO)[C@@H](O)[C@H](O)[C@@H]4O[C@@H]4O[C@H](CO)[C@@H](O)[C@H](O)[C@H]4NC(C)=O)[C@@H](O)[C@H](O[C@H]4O[C@H](CO)[C@@H](O)[C@H](O)[C@@H]4O[C@@H]4O[C@H](CO)[C@@H](O[C@@H]5O[C@H](CO)[C@H](O)[C@H](O[C@]6(C(=O)[O-])C[C@H](O)[C@@H](NC(C)=O)[C@]([H])([C@H](O)[C@H](O)CO)O6)[C@H]5O)[C@H](O)[C@H]4NC(C)=O)[C@@H]3O)[C@H](O)[C@H]2NC(C)=O)[C@H](O)[C@H]1NC(C)=O)C(*)=O.NC1=NC(=O)N([C@@H]2O[C@H](COP(=O)([O-])[O-])[C@@H](O)[C@H]2O)C=C1.[H+]
Status: approved, chemically balanced.

Enzymes curated in Swiss-Prot (1 proteins, 1 organisms):
- Homo sapiens (Human): ST3GAL4, CMP-N-acetylneuraminate-beta-galactosamide-alpha-2,3-sialyltransferase 4 (Q11206; physiological direction left-to-right; experimental; PMID:37632720)

Literature: PMID:37632720

These participants make up RHEA:85267: an N(4)-{beta-D-Gal-(1->4)-beta-D-GlcNAc-(1->2)-alpha-D-Man-(1->3)-[beta-D-GlcNAc-(1->2)-alpha-D-Man-(1->6)]-beta-D-Man-(1->4)-beta-D-GlcNAc-(1->4)-[alpha-L-Fuc-(1->6)]-beta-D-GlcNAc}-L-asparaginyl-[protein] + CMP-N-acetyl-beta-neuraminate = an N(4)-{alpha-Neu5Ac-(2->3)-beta-D-Gal-(1->4)-beta-D-GlcNAc-(1->2)-alpha-D-Man-(1->3)-[beta-D-GlcNAc-(1->2)-alpha-D-Man-(1->6)]-beta-D-Man-(1->4)-beta-D-GlcNAc-(1->4)-[alpha-L-Fuc-(1->6)]-beta-D-GlcNAc}-L-asparaginyl-[protein] + CMP + H(+)
